# Granulocyte_differentiation
Type: phenotype
Organism: Homo sapiens
Identifier: SIGNOR-PH102

Curated causal relations that act on it:
1. CEBPA (CCAAT/enhancer-binding protein alpha) up-regulates the activity of Granulocyte_differentiation (phenotype) (indirect).
  Evidence (PMID 19706798; Mus musculus, hematopoietic stem cell): Conditional cebpa deficiency in adult mice blocks the transition from common myeloid progenitors (CMP) to granulocyte monocyte progenitors (GMP) resulting in the accumulation of myeloid blasts
2. CEBPA (CCAAT/enhancer-binding protein alpha) up-regulates Granulocyte_differentiation (phenotype) (indirect).
  Evidence (PMID 11283671; Homo sapiens): We previously reported that the transcription factor C/EBPα is sufficient to induce granulocytic differentiation in multipotential precursor cells, and that Cebpa -knockout mice have a selective block in granulocyte maturation
3. GFI1 (Zinc finger protein Gfi-1) up-regulates Granulocyte_differentiation (phenotype) (indirect).
  Evidence (PMID 20861919; Homo sapiens): In the myeloid compartment, Gfi1 is part of a regulatory network that determines lineage fate decision between granulocyte and monocyte/macrophage development. In this compartment, Gfi1 antagonizes the function of the transcription factor Pu.1. Pu.1 promotes monocytic differentiation, whereas Gfi1 enhances granulocytic differentiation.